Reaction: (R)-lipoamide (MNXM1024) + H(+) (MNXM1) + 3-methyl-2-oxobutanoate (MNXM732866) = CO2 (MNXM13) + S-(2-methylpropanoyl)-dihydrolipoamide (MNXM740145)
Mass and charge balanced.
Compounds:
- (R)-lipoamide (MNXM1024; chebi:83094), C8H15NOS2, charge 0, SMILES NC(=O)CCCC[C@@H]1CCSS1
- H(+) (MNXM1; mnx:PROTON), H, charge 1, SMILES [H+]
- 3-methyl-2-oxobutanoate (MNXM732866; chebi:11851), C5H7O3, charge -1, SMILES CC(C)C(=O)C(=O)[O-]
- CO2 (MNXM13; chebi:16526), CO2, charge 0, SMILES O=C=O
- S-(2-methylpropanoyl)-dihydrolipoamide (MNXM740145; metacycM:CPD-281), C12H23NO2S2, charge 0, SMILES CC(C)C(=O)SC(CCS)CCCCC(N)=O

The same reaction in each source database:
- ModelSEED: H+ + 3-Methyl-2-oxobutanoate + Lipoamide = CO2 + S-(2-Methylpropionyl)-dihydrolipoamide

Names: 3-methyl-2-oxobutanoate:[dihydrolipoyllysine-residue (2-methylpropanoyl)transferase] lipoyllysine 2-oxidoreductase (decarboxylating, acceptor-2-methylpropanoylating); (2-methylpropanoyl)transferase] lipoyllysine 2-oxidoreductase; (decarboxylating, acceptor-2-methylpropanoylating); 3-Methyl-2-oxobutanoate:lipoamide oxidoreductase(decarboxylating and acceptor-2-methylpropanoylating); 3-methyl-2-oxobutanoate:[dihydrolipoyllysine-residue; R01701; 3M2OBLOXRD; 3-methyl-2-oxobutanoate dehydrogenase (2-methylpropanoyl-transferring)
EC numbers: 1.2.4.4 (3-methyl-2-oxobutanoate dehydrogenase (2-methylpropanoyl-transferring))
Source identifiers: ModelSEED rxn01244, ModelSEED rxn30541
MetaNetX MNXR152648
